Kinetic measurements of one enzymatic reaction (part 1 of 3)
Bacillus subtilis: thymidylate synthase (EC 2.1.1.45), thyA1 (P0CI79). Source: Two thymidylate synthetases in Bacillus subtilis (PMID 418407).
  5,10-Methylenetetrahydrofolate + dUMP => dTMP + Dihydrofolate; pH 7.5, 30 °C; concentration(unknown compound) 0.0677 mg/ml, Km(dUMP) 4e-06 M, concentration(dUMP) 2.5e-06 to 2e-05 M
  dUMP + 5,10-Methylenetetrahydrofolate => Dihydrofolate + dTMP; rate law Competitive product inhibition; pH 7.5, 30 °C; concentration(unknown compound) 0.0677 mg/ml, concentration(dTMP) 0 to 8e-06 M, concentration(dUMP) 2.5e-06 to 2e-05 M, Ki(dTMP) 1.5e-05 M
  dUMP + 5,10-Methylenetetrahydrofolate => dTMP + Dihydrofolate; inhibited by 5-Fluoro-dUMP; IC50(5-Fluoro-dUMP) 4e-09 M, concentration(Enzyme) 0.0677 mg/ml, concentration(dUMP) 0.0001 M
Bacillus subtilis: thymidylate synthase (EC 2.1.1.45), thyA2 (P11044). Source: Two thymidylate synthetases in Bacillus subtilis (PMID 418407).
  5,10-Methylenetetrahydrofolate + dUMP => dTMP + Dihydrofolate; pH 7.5, 30 °C; Km(dUMP) 2e-05 M, concentration(dUMP) 3.3e-06 to 5e-05 M, concentration(unknown compound) 1.215 mg/ml
  dUMP + 5,10-Methylenetetrahydrofolate => dTMP + Dihydrofolate; rate law Competitive product inhibition; pH 7.5, 30 °C; concentration(unknown compound) 1.215 mg/ml, concentration(dUMP) 3.3e-06 to 5e-05 M, concentration(dTMP) 0 to 0.00036 M, Ki(dTMP) 0.00013 M
  dUMP + 5,10-Methylenetetrahydrofolate => dTMP + Dihydrofolate; inhibited by 5-Fluoro-dUMP; concentration(Enzyme) 1.215 mg/ml, concentration(dUMP) 0.0001 M, IC50(5-Fluoro-dUMP) 4e-08 M
Bacteriophage T4: thymidylate synthase (EC 2.1.1.45), TD (P00471). Source: Properties of bacteriophage T4 thymidylate synthase following mutagenic changes in the active site and folate binding region (PMID 2271601).
  dUMP + 5,10-Methylenetetrahydrofolate => dTMP + Dihydrofolate; pH 7, 30 °C; concentration(unknown compound) 1.667e-08 katal l^-1, kcat 11.8 ± 0.4 s^-1, Km(dUMP) 2.73e-06 ± 5e-07 M, concentration(5,10-Methylenetetrahydrofolate) 6e-06 to 0.00015 M, Km(5,10-Methylenetetrahydrofolate) 4.99e-05 ± 3e-07 M, kcat/Km(5,10-Methylenetetrahydrofolate) 2.37e+05 M^-1 s^-1, concentration(dUMP) 1e-06 to 0.001 M, kcat/Km(dUMP) 4.32e+06 M^-1 s^-1
  5,10-Methylenetetrahydrofolate + dUMP => Dihydrofolate + dTMP; concentration(Enzyme) 1.667e-08 katal l^-1, kcat/Km(5,10-Methylenetetrahydrofolate) 1.04e+05 M^-1 s^-1, Km(dUMP) 1.18e-05 ± 1.2e-06 M, concentration(5,10-Methylenetetrahydrofolate) 6e-06 to 0.00015 M, kcat 10.3 ± 0.3 s^-1, concentration(dUMP) 1e-06 to 0.001 M, Km(5,10-Methylenetetrahydrofolate) 9.91e-05 ± 4.9e-06 M, kcat/Km(dUMP) 8.73e+05 M^-1 s^-1
  5,10-Methylenetetrahydrofolate + dUMP => Dihydrofolate + dTMP; concentration(dUMP) 1e-06 to 0.001 M, Km(dUMP) 4.12e-06 ± 7e-07 M, Km(5,10-Methylenetetrahydrofolate) 7.52e-05 ± 1.2e-06 M, concentration(Enzyme) 1.667e-08 katal l^-1, kcat 2.7 ± 0.5 s^-1, kcat/Km(dUMP) 6.55e+05 M^-1 s^-1, concentration(5,10-Methylenetetrahydrofolate) 6e-06 to 0.00015 M, kcat/Km(5,10-Methylenetetrahydrofolate) 3.6e+04 M^-1 s^-1
  dUMP + 5,10-Methylenetetrahydrofolate => Dihydrofolate + dTMP; kcat 0.008 ± 0.002 s^-1, Km(5,10-Methylenetetrahydrofolate) 8.19e-05 ± 8e-07 M, concentration(Enzyme) 1.667e-08 katal l^-1, kcat/Km(5,10-Methylenetetrahydrofolate) 100 M^-1 s^-1, concentration(5,10-Methylenetetrahydrofolate) 6e-06 to 0.00015 M, Km(dUMP) 4.92e-06 ± 5e-07 M, kcat/Km(dUMP) 2000 M^-1 s^-1, concentration(dUMP) 1e-06 to 0.001 M
  5,10-Methylenetetrahydrofolate + dUMP => Dihydrofolate + dTMP; concentration(5,10-Methylenetetrahydrofolate) 6e-06 to 0.00015 M, kcat 0.76 ± 0.02 s^-1, kcat/Km(dUMP) 1.28e+05 M^-1 s^-1, concentration(dUMP) 1e-06 to 0.001 M, kcat/Km(5,10-Methylenetetrahydrofolate) 4000 M^-1 s^-1, concentration(Enzyme) 1.667e-08 katal l^-1, Km(dUMP) 5.9e-06 ± 7e-07 M, Km(5,10-Methylenetetrahydrofolate) 0.000187 ± 7.4e-06 M
  dUMP + 5,10-Methylenetetrahydrofolate => Dihydrofolate + dTMP; Km(dUMP) 6.49e-06 ± 1.7e-06 M, concentration(Enzyme) 1.667e-08 katal l^-1, kcat 6.65 ± 0.8 s^-1, concentration(dUMP) 1e-06 to 0.001 M, Km(5,10-Methylenetetrahydrofolate) 7.79e-05 ± 2.3e-06 M, kcat/Km(5,10-Methylenetetrahydrofolate) 8.5e+04 M^-1 s^-1, concentration(5,10-Methylenetetrahydrofolate) 6e-06 to 0.00015 M, kcat/Km(dUMP) 1.04e+06 M^-1 s^-1
  dUMP + 5,10-Methylenetetrahydrofolate => Dihydrofolate + dTMP; concentration(dUMP) 1e-06 to 0.001 M, concentration(Enzyme) 1.667e-08 katal l^-1, kcat/Km(5,10-Methylenetetrahydrofolate) 3.5e+04 M^-1 s^-1, kcat 3.8 ± 0.2 s^-1, Km(dUMP) 7.02e-06 ± 1.2e-06 M, concentration(5,10-Methylenetetrahydrofolate) 6e-06 to 0.00015 M, kcat/Km(dUMP) 5.41e+05 M^-1 s^-1, Km(5,10-Methylenetetrahydrofolate) 0.000108 ± 5.4e-06 M
Crithidia fasciculata: thymidylate synthase (EC 2.1.1.45), Q23695. Source: Presence and properties of thymidylate synthase in trypanosomatids (PMID 14696).
  5,10-Methylenetetrahydrofolate + dUMP => dTMP + Dihydrofolate; pH 7.8, 30 °C; Km(5,10-Methylenetetrahydrofolate) 0.0005 M, concentration(unknown compound) 1 mg/ml, concentration(dUMP) 0.0002 M, Km(dUMP) 5e-05 M, concentration(5,10-Methylenetetrahydrofolate) 0.001 M
  5,10-Methylenetetrahydrofolate + dUMP => dTMP + Dihydrofolate; inhibited by 5-Fluorodeoxypyrimidine; IC50(5-Fluorodeoxypyrimidine) 9e-05 M
  5,10-Methylenetetrahydrofolate + dUMP => Dihydrofolate + dTMP; inhibited by 5-FU; IC50(5-Fluorouracil) 0.0005 M
  dUMP + 5,10-Methylenetetrahydrofolate => Dihydrofolate + dTMP; inhibited by Aminopterin; IC50(Aminopterin) 8e-05 M
Escherichia coli: thymidylate synthase (EC 2.1.1.45).
  dUMP + 5,10-Methylenetetrahydrofolate => Dihydrofolate + dTMP; rate law Substrate inhibition; pH 7.5, 20 °C; Ki(dUMP) 0.28 ± 0.024 M, concentration(5,10-Methylenetetrahydrofolate) 1e-05 to 0.0006 M, concentration(dUMP) 0.0001 M
  dUMP + 5,10-Methylenetetrahydrofolate => dTMP + Dihydrofolate; rate law Michaelis-Menten; recombinant; pH 7.5, 27 °C; concentration(unknown compound) 3e-08 M, kcat 2.1 s^-1, Km(dUMP) 1.1e-06 M, kcat/Km(dUMP) 1.9e+06 M^-1 s^-1, concentration(5,10-Methylenetetrahydrofolate) 0.0001 M, concentration(dUMP) 0 to 0.0001 M
  5,10-Methylenetetrahydrofolate + dUMP => Dihydrofolate + dTMP; rate law Michaelis-Menten; recombinant; pH 7.5, 27 °C; concentration(dUMP) 0.0001 M, concentration(5,10-Methylenetetrahydrofolate) 0 to 0.0001 M, Km(dUMP) 8.1e-06 M, kcat 2.1 s^-1, kcat/Km(5,10-Methylenetetrahydrofolate) 3e+05 M^-1 s^-1, concentration(unknown compound) 3e-08 M
  dUMP + 5,10-Methylenetetrahydrofolate => dTMP + Dihydrofolate; rate law Michaelis-Menten; recombinant; pH 7.4, 25 °C; kcat 0.6 ± 0.33 s^-1, kcat/Km(dUMP) 1e+04 ± 2000 M^-1 s^-1, Km(dUMP) 5.8e-05 ± 9e-06 M, concentration(5,10-Methylenetetrahydrofolate) 0.0002 M, concentration(dUMP) 0 to 0.0003 M, concentration(unknown compound) 0.0005 to 0.001 mg/ml
  5,10-Methylenetetrahydrofolate + dUMP => dTMP + Dihydrofolate; rate law Michaelis-Menten; recombinant; pH 7.4, 25 °C; kcat 0.48 ± 0.04 s^-1, Km(5,10-Methylenetetrahydrofolate) 5.9e-05 ± 1.4e-05 M, kcat/Km(5,10-Methylenetetrahydrofolate) 8000 ± 2000 M^-1 s^-1, concentration(unknown compound) 0.0005 to 0.001 mg/ml, concentration(dUMP) 0.0002 M, concentration(5,10-Methylenetetrahydrofolate) 0 to 0.0003 M
  5,10-Methylenetetrahydrofolate + dUMP => Dihydrofolate + dTMP; rate law Michaelis-Menten; recombinant; pH 7.4, 25 °C; Km(dUMP) 8.2e-05 ± 9e-06 M, concentration(unknown compound) 0.0005 to 0.001 mg/ml, kcat/Km(dUMP) 4000 ± 500 M^-1 s^-1, concentration(dUMP) 0 to 0.0003 M, concentration(5,10-Methylenetetrahydrofolate) 0.0002 M, kcat 0.32 ± 0.02 s^-1
  dUMP + 5,10-Methylenetetrahydrofolate => Dihydrofolate + dTMP; rate law Michaelis-Menten; recombinant; pH 7.4, 25 °C; Km(5,10-Methylenetetrahydrofolate) 7.7e-05 ± 8e-06 M, concentration(5,10-Methylenetetrahydrofolate) 0 to 0.0003 M, kcat/Km(5,10-Methylenetetrahydrofolate) 4000 ± 400 M^-1 s^-1, concentration(dUMP) 0.0002 M, kcat 0.28 ± 0.01 s^-1, concentration(unknown compound) 0.0005 to 0.001 mg/ml
Escherichia coli: thymidylate synthase (EC 2.1.1.45). Source: Properties of a defined mutant of Escherichia coli thymidylate synthase (PMID 3286637).
  5,10-Methylenetetrahydrofolate + dUMP => Dihydrofolate + dTMP; pH 7.4, 30 °C; concentration(dUMP) 0 to 4.6e-08 M, Km(dUMP) 5e-05 M, Vmax 9.117e-05 mol s^-1 g^-1, Km(5,10-Methylenetetrahydrofolate) 2.5e-05 M, concentration(5,10-Methylenetetrahydrofolate) 0 to 1.6e-07 M, concentration(unknown compound) 0.2 mg/ml
  dUMP + 5,10-Methylenetetrahydrofolate => Dihydrofolate + dTMP; concentration(dUMP) 0 to 4.6e-08 M, Km(5,10-Methylenetetrahydrofolate) 5e-05 M, concentration(Enzyme) 0.2 mg/ml, concentration(5,10-Methylenetetrahydrofolate) 0 to 1.6e-07 M, Vmax 1.667e-07 mol s^-1 g^-1, Km(dUMP) 5e-05 M
Escherichia coli: thymidylate synthase (EC 2.1.1.45), thyA (P0A884). Source: Effects of subunit occupancy on partitioning of an intermediate in thymidylate synthase mutants (PMID 10704192).
  5,10-Methylenetetrahydrofolate + dUMP => Dihydrofolate + dTMP; Km(5,10-Methylenetetrahydrofolate) 2.9e-05 to 3e-05 M, concentration(dUMP) 0.00025 M, Km(5,10-Methylenetetrahydrofolate) 0.000216 to 0.00022 M, kcat 0.022 s^-1, concentration(Enzyme) 1e-06 M, kcat 0.005667 to 0.005833 s^-1
  dUMP + 5,10-Methylenetetrahydrofolate => Dihydrofolate + dTMP; Km(5,10-Methylenetetrahydrofolate) 0.000144 M, kcat 0.022 s^-1, concentration(dUMP) 0.00025 M, concentration(Enzyme) 1e-06 M
Escherichia coli: thymidylate synthase (EC 2.1.1.45), thyA (P0A884). Source: Thymidylate synthetase from Escherichia coli K12. Purification, and dependence of kinetic properties on sugar conformation and size of the 2' substituent (PMID 42538).
  dUMP + 5,10-Methylenetetrahydrofolate => Dihydrofolate + dTMP; activated by Mg2+; 30 °C; concentration(Mg2+) 0.03 M, concentration(5,10-Methylenetetrahydrofolate) 0.0002 M, concentration(dUMP) 0 to 5e-05 M, Vmax 2.417e-05 mol s^-1 g^-1, concentration(unknown compound) 5e-08 katal l^-1, Km(dUMP) 1e-05 M
  5,10-Methylenetetrahydrofolate + dUMP => dTMP + Dihydrofolate; activated by Mg2+; 30 °C; concentration(unknown compound) 5e-08 katal l^-1, concentration(5,10-Methylenetetrahydrofolate) 0 to 4e-05 M, Vmax 2.417e-05 mol s^-1 g^-1, Km(5,10-Methylenetetrahydrofolate) 1.4e-05 M, concentration(dUMP) 0.0002 M, concentration(Mg2+) 0.03 M
Homo sapiens: thymidylate synthase (EC 2.1.1.45).
  dUMP + 5,10-Methylenetetrahydrofolate => dTMP + Dihydrofolate; rate law Michaelis-Menten; recombinant; pH 7.5, 30 °C; concentration(unknown compound) 1e-07 M, concentration(dUMP) 3.2e-05 M, Km(5,10-Methylenetetrahydrofolate) 1.01e-05 ± 7e-07 M, kcat 0.213 ± 0.02 s^-1, concentration(5,10-Methylenetetrahydrofolate) 0 to 0.0001 M
  dUMP + 5,10-Methylenetetrahydrofolate => dTMP + Dihydrofolate; rate law Competitive inhibition; recombinant; pH 7.5, 30 °C; Ki(E-5-(2-Bromovinyl)-2'-deoxyuridine monophosphate) 3.24e-06 ± 2.5e-07 M, kcat/Km(dUMP) 7.9e+04 M^-1 s^-1, Km(dUMP) 2.7e-06 ± 3.3e-07 M, concentration(E-5-(2-Bromovinyl)-2'-deoxyuridine monophosphate) 0 to 4e-05 M, concentration(dUMP) 2e-06 to 3.2e-05 M, concentration(5,10-Methylenetetrahydrofolate) 0.0001 M, kcat 0.213 ± 0.02 s^-1, concentration(unknown compound) 1e-07 M
  5,10-Methylenetetrahydrofolate + dUMP => dTMP + Dihydrofolate; rate law Competitive inhibition; recombinant; pH 7.5, 30 °C; concentration(5,10-Methylenetetrahydrofolate) 2.5e-05 M, concentration(E-5-(2-Bromovinyl)-2'-deoxyuridine monophosphate) 0 to 4e-05 M, concentration(dUMP) 2e-06 to 3.2e-05 M, Ki(E-5-(2-Bromovinyl)-2'-deoxyuridine monophosphate) 3.51e-06 ± 3.6e-07 M, concentration(unknown compound) 1e-07 M
  5,10-Methylenetetrahydrofolate + dUMP => Dihydrofolate + dTMP; recombinant; pH 7.4, 37 °C; Km(dUMP) 3.4e-06 ± 4e-07 M, kcat 2.5 s^-1, concentration(5,10-Methylenetetrahydrofolate) 0.00028 M, concentration(dUMP) 0.0001 M, Km(5,10-Methylenetetrahydrofolate) 8e-06 ± 3e-07 M
  dUMP + 5,10-Methylenetetrahydrofolate => dTMP + Dihydrofolate; recombinant; pH 7.4, 25 °C; concentration(dUMP) 0.0001 M, kcat 1 s^-1, concentration(5,10-Methylenetetrahydrofolate) 0.00028 M
  dUMP + 5,10-Methylenetetrahydrofolate => Dihydrofolate + dTMP; pH 7.5, 28.3 °C; concentration(5,10-Methylenetetrahydrofolate) 0.0009 M, concentration(unknown compound) 7.167e-07 katal l^-1, Km(dUMP) 4.7e-06 M, concentration(dUMP) 5e-06 to 2.5e-05 M
  5,10-Methylenetetrahydrofolate + dUMP => dTMP + Dihydrofolate; pH 7.5, 31 °C; concentration(unknown compound) 7.167e-07 katal l^-1, Km(dUMP) 3.5e-06 M, concentration(5,10-Methylenetetrahydrofolate) 0.0009 M, concentration(dUMP) 5e-06 to 2.5e-05 M
  5,10-Methylenetetrahydrofolate + dUMP => dTMP + Dihydrofolate; pH 7.5, 34 °C; Km(dUMP) 2.6e-06 M, concentration(unknown compound) 7.167e-07 katal l^-1, concentration(5,10-Methylenetetrahydrofolate) 0.0009 M, concentration(dUMP) 5e-06 to 2.5e-05 M
  dUMP + 5,10-Methylenetetrahydrofolate => Dihydrofolate + dTMP; pH 7.5, 41 °C; concentration(unknown compound) 7.167e-07 katal l^-1, concentration(5,10-Methylenetetrahydrofolate) 0.0009 M, concentration(dUMP) 5e-06 to 2.5e-05 M, Km(dUMP) 2e-06 M
  dUMP + 5,10-Methylenetetrahydrofolate => dTMP + Dihydrofolate; rate law Sequential ordered; pH 7.5, 37 °C; concentration(5,10-Methylenetetrahydrofolate) 1.5e-05 to 9e-05 M, concentration(unknown compound) 3e-07 katal l^-1, concentration(dUMP) 2.5e-06 to 2.5e-05 M, Km(dUMP) 1.8e-06 ± 2e-07 M, Km(5,10-Methylenetetrahydrofolate) 3.1e-05 ± 8.3e-06 M
  dUMP + 5,10-Methylenetetrahydrofolate => dTMP + Dihydrofolate; rate law Competitive product inhibition; pH 7.5, 37 °C; concentration(5,10-Methylenetetrahydrofolate) 0.0009 M, Ki(dTMP) 1.3e-05 M, concentration(unknown compound) 1.817e-06 katal l^-1, concentration(dTMP) 0 to 0.0005 M, concentration(dUMP) 5e-06 to 2.5e-05 M
  dUMP + 5,10-Methylenetetrahydrofolate => Dihydrofolate + dTMP; rate law Noncompetitive product inhibition; pH 7.5, 37 °C; Ki(dTMP) 1.3e-05 M, concentration(unknown compound) 1.817e-06 katal l^-1, concentration(dUMP) 1.25e-05 M, concentration(5,10-Methylenetetrahydrofolate) 2.25e-05 to 9e-05 M, concentration(dTMP) 0 to 5e-05 M
  dUMP + 5,10-Methylenetetrahydrofolate => Dihydrofolate + dTMP; rate law Noncompetitive product inhibition; pH 7.5, 37 °C; concentration(dUMP) 5e-06 to 2.5e-05 M, concentration(unknown compound) 1.817e-06 katal l^-1, Ki(Dihydrofolate) 0.00063 M, concentration(Dihydrofolate) 0 to 0.001 M
  dUMP + 5,10-Methylenetetrahydrofolate => dTMP + Dihydrofolate; rate law Noncompetitive product inhibition; pH 7.5, 37 °C; Ki(Dihydrofolate) 0.00021 M, concentration(Dihydrofolate) 0 to 0.001 M, concentration(unknown compound) 1.817e-06 katal l^-1, concentration(5,10-Methylenetetrahydrofolate) 2.25e-05 to 9e-05 M
Homo sapiens: thymidylate synthase (EC 2.1.1.45), TYMS (P04818). Source: Kinetic properties of human thymidylate synthase, an anticancer drug target (PMID 12859954).
  5,10-Methylenetetrahydrofolate + dUMP => Dihydrofolate + dTMP; inhibited by E-5-(2-Bromovinyl)-2'-deoxyuridine monophosphate; rate law Competitive inhibition; recombinant; pH 7.5, 30 °C; kcat/Km(dUMP) 7.9e+04 M^-1 s^-1, Ki(E-5-(2-Bromovinyl)-2'-deoxyuridine monophosphate) 4.17e-06 ± 2.9e-07 M, concentration(dUMP) 2e-06 to 3.2e-05 M, kcat 0.213 ± 0.02 s^-1, concentration(E-5-(2-Bromovinyl)-2'-deoxyuridine monophosphate) 0 to 4e-05 M, Km(dUMP) 2.7e-06 ± 3.3e-07 M, concentration(5,10-Methylenetetrahydrofolate) 5e-05 M, concentration(unknown compound) 1e-07 M
  dUMP + 5,10-Methylenetetrahydrofolate => dTMP + Dihydrofolate; rate law Michaelis-Menten; recombinant; pH 7.5, 30 °C; concentration(dUMP) 2e-06 to 3.2e-05 M, kcat/Km(dUMP) 7.9e+04 M^-1 s^-1, concentration(unknown compound) 1e-07 M, concentration(5,10-Methylenetetrahydrofolate) 0.0001 M, kcat 0.213 ± 0.02 s^-1, Km(dUMP) 2.7e-06 ± 3.3e-07 M
Homo sapiens: thymidylate synthase (EC 2.1.1.45), TYMS (P04818). Source: Human thymidylate synthetase derived from blast cells of patients with acture myelocytic leukemia. Purification and chracterization (PMID 269853).
  5,10-Methylenetetrahydrofolate + dUMP => dTMP + Dihydrofolate; tissue blast cell; pH 7.5, 37 °C; concentration(dUMP) 5e-06 to 2.5e-05 M, Km(dUMP) 2.2e-06 M, concentration(5,10-Methylenetetrahydrofolate) 0.0009 M, concentration(unknown compound) 7.167e-07 katal l^-1
  dUMP + 5,10-Methylenetetrahydrofolate => dTMP + Dihydrofolate; tissue blast cell; pH 7.5, 39 °C; concentration(5,10-Methylenetetrahydrofolate) 0.0009 M, concentration(dUMP) 5e-06 to 2.5e-05 M, concentration(unknown compound) 7.167e-07 katal l^-1, Km(dUMP) 2.1e-06 M
  dUMP + 5,10-Methylenetetrahydrofolate => Dihydrofolate + dTMP; tissue blast cell; inhibited by 5-Fluoro-dUMP; rate law Inhibition; pH 7.5, 37 °C; Ki(5-Fluoro-dUMP) 1.68e-09 ± 4.5e-10 M, concentration(unknown compound) 1.817e-05 katal l^-1, concentration(5-Fluoro-dUMP) 0 to 4e-08 M
  dUMP + 5,10-Methylenetetrahydrofolate => Dihydrofolate + dTMP; tissue blast cell; inhibited by Methotrexate; rate law Noncompetitive inhibition; pH 7.5, 37 °C; concentration(5,10-Methylenetetrahydrofolate) 0.0009 M, concentration(Methotrexate) 0 to 2e-05 M, concentration(dUMP) 5e-06 to 2.5e-05 M, Ki(Methotrexate) 3e-05 M, Ki(Methotrexate) 5.4e-05 M, concentration(unknown compound) 5.667e-07 katal l^-1
Homo sapiens: thymidylate synthase (EC 2.1.1.45), TYMS (P04818). Source: Thymidylate synthetase purified to homogeneity from human leukemic cells (PMID 34155).
  5,10-Methylenetetrahydrofolate + dUMP => Dihydrofolate + dTMP; tissue CEM cell; recombinant; pH 7.4, 37 °C; specific enz. activity 6.333e-05 mol s^-1 g^-1, kcat 4.167 s^-1, concentration(dUMP) 0.005 M, concentration(5,10-Methylenetetrahydrofolate) 0.00015 M
Lactobacillus casei: thymidylate synthase (EC 2.1.1.45).
  5,10-Methylenetetrahydrofolate + dUMP => Dihydrofolate + dTMP; rate law Ordered Bi Bi; pH 6.8, 30 °C; Km(dUMP) 7e-07 ± 1e-07 M, Kd(dUMP) 3.2e-07 ± 1e-07 M, Km(5,10-Methylenetetrahydrofolate) 1.4e-05 ± 7.5e-07 M, Vmax 1.808e-10 ± 4.167e-12 mol/s, Kd(Dihydrofolate) 0.000193 ± 5.26e-05 M, concentration(unknown compound) 3.55e-08 M, Kd(dTMP) 2.37e-06 ± 2.4e-07 M
Lactobacillus casei: thymidylate synthase (EC 2.1.1.45), thyA (P00469). Source: Effects of subunit occupancy on partitioning of an intermediate in thymidylate synthase mutants (PMID 10704192).
  5,10-Methylenetetrahydrofolate + dUMP => Dihydrofolate + dTMP; kcat 0.001233 s^-1, concentration(Enzyme) 1e-06 M, concentration(dUMP) 0.00025 M, kcat 0.009833 s^-1, Km(5,10-Methylenetetrahydrofolate) 7.3e-05 M, Km(5,10-Methylenetetrahydrofolate) 0.000626 M
  5,10-Methylenetetrahydrofolate + dUMP => Dihydrofolate + dTMP; kcat 0.001833 s^-1, Km(5,10-Methylenetetrahydrofolate) 0.000322 M, concentration(dUMP) 0.00025 M, kcat 0.008667 s^-1, Km(5,10-Methylenetetrahydrofolate) 5.4e-05 M, concentration(Enzyme) 1e-06 M
  dUMP + 5,10-Methylenetetrahydrofolate => dTMP + Dihydrofolate; concentration(dUMP) 0.00025 M, Km(5,10-Methylenetetrahydrofolate) 0.000163 M, Km(5,10-Methylenetetrahydrofolate) 0.000953 M, concentration(Enzyme) 4e-06 M, kcat 0.0006667 s^-1, kcat 0.0001167 s^-1
  dUMP + 5,10-Methylenetetrahydrofolate => dTMP + Dihydrofolate; Km(5,10-Methylenetetrahydrofolate) 0.000848 M, concentration(Enzyme) 4e-06 M, kcat 0.0006667 s^-1, concentration(dUMP) 0.00025 M
  dUMP + 5,10-Methylenetetrahydrofolate => Dihydrofolate + dTMP; concentration(dUMP) 0.00025 M, Km(5,10-Methylenetetrahydrofolate) 0.000249 M, concentration(Enzyme) 1e-06 M, kcat 0.008667 s^-1
  5,10-Methylenetetrahydrofolate + dUMP => Dihydrofolate + dTMP; concentration(dUMP) 0.00025 M, kcat 0.009833 s^-1, Km(5,10-Methylenetetrahydrofolate) 0.000554 M, concentration(Enzyme) 1e-06 M

Reaction: 5,10-Methylenetetrahydrofolate + dUMP <-> dTMP + Dihydrofolate (SABIO-RK)